PITX3: innate immunity interactions
Curated in InnateDB. Organism: Homo sapiens.

- AZU1 physically interacts with PITX3 (physical interaction). proximity enzyme linked immunosorbent assay, PMID 22278372; surface plasmon resonance array, PMID 22278372
- Complex of 103 interactors (physical association). anti bait coimmunoprecipitation, peripheral blood, PMID 22278372
- MPO physically interacts with PITX3 (physical interaction). proximity enzyme linked immunosorbent assay, PMID 22278372